Copper Promotes Tumorigenesis by Activating the PDK1‐AKT Oncogenic Pathway in a Copper Transporter 1 Dependent Manner
Copper Promotes Tumorigenesis by Activating the PDK1‐AKT Oncogenic Pathway in a Copper Transporter 1 Dependent Manner. Jianping Guo, et al. Adv Sci (Weinh). 2021 Sep;8(18):2004303. PMC8456201, F7

A proposed model for the important roles of the Nedd4l‐CTR1‐copper‐PDK1‐AKT signaling pathway in tumorigenesis.
